SP1
Type: protein
Organism: Homo sapiens
Identifier: P08047
Protein name: Transcription factor Sp1

Targets:
1. SP1 increases the expression of ITGA11. PMID 16300938
2. SP1 up-regulates the activity of CRX by binding. PMID 15781457
3. SP1 is a component of SP1/STAT3 (complex). PMID 19723038
4. SP1 increases the expression of ABCB1 by transcriptional regulation (indirect). PMID 10644769
5. SP1 increases the expression of ADAM10 by transcriptional regulation (indirect). PMID 21854868
6. SP1 increases the expression of ALOX5 by transcriptional regulation (indirect). PMID 19781662
7. SP1 increases the expression of ASNS by transcriptional regulation. PMID 11867623
8. SP1 increases the expression of ATP2C1 by transcriptional regulation (indirect). PMID 15955096
9. SP1 increases the expression of CACNA1G by transcriptional regulation. PMID 23868804
10. SP1 increases the expression of CADM1 by transcriptional regulation (indirect). PMID 18794147
11. SP1 increases the expression of CBS by transcriptional regulation (indirect). PMID 12427542
12. SP1 increases the expression of CD151 by transcriptional regulation (indirect). PMID 20149781
13. SP1 increases the expression of CD34 by transcriptional regulation. PMID 10989198
14. SP1 increases the expression of CDKN2B by transcriptional regulation (indirect). PMID 11013220
15. SP1 increases the expression of CHGA by transcriptional regulation. PMID 12456801
16. SP1 increases the expression of CYP1B1 by transcriptional regulation (indirect). PMID 12801909
17. SP1 increases the expression of CYP27A1 by transcriptional regulation (indirect). PMID 11867220
18. SP1 increases the expression of DHCR24 by transcriptional regulation (indirect). PMID 22431021
19. SP1 increases the expression of ENG by transcriptional regulation (indirect). PMID 21146604
20. SP1 increases the expression of FMR1 by transcriptional regulation (indirect). PMID 15479157
21. SP1 increases the expression of GFER by transcriptional regulation (indirect). PMID 18513187
22. SP1 increases the expression of GGH by transcriptional regulation. PMID 31739835
23. SP1 increases the expression of GP6 by transcriptional regulation (indirect). PMID 12359731
24. SP1 increases the expression of HGF by transcriptional regulation. PMID 9223667, PMID 37973952
25. SP1 increases the expression of ID1 by transcriptional regulation (indirect). PMID 18025157
26. SP1 increases the expression of IFITM5 by transcriptional regulation (indirect). PMID 23530031
27. SP1 increases the expression of KLK3 by transcriptional regulation. PMID 15708372
28. SP1 increases the expression of KRT16 by transcriptional regulation (indirect). PMID 12954631
29. SP1 increases the expression of LORICRIN by transcriptional regulation (indirect). PMID 12200429
30. SP1 increases the expression of MAOB by transcriptional regulation (indirect). PMID 11259630
31. SP1 increases the expression of MET by transcriptional regulation. PMID 9223667
32. SP1 increases the expression of NDUFV1 by transcriptional regulation (indirect). PMID 17786189
33. SP1 increases the expression of NDUFV2 by transcriptional regulation (indirect). PMID 17786189
34. SP1 increases the expression of PCYT1A by transcriptional regulation. PMID 10744779
35. SP1 increases the expression of PDGFC by transcriptional regulation (indirect). PMID 15247255
36. SP1 increases the expression of PHGDH by transcriptional regulation (indirect). PMID 18378410
37. SP1 increases the expression of PON1 by transcriptional regulation (indirect). PMID 15380450
38. SP1 increases the expression of POR by transcriptional regulation (indirect). PMID 8660656
39. SP1 increases the expression of RHO by transcriptional regulation (indirect). PMID 15781457
40. SP1 increases the expression of RLIM by transcriptional regulation. PMID 23650532
41. SP1 increases the expression of SCNN1A by transcriptional regulation (indirect). PMID 12684058
42. SP1 increases the expression of SLC19A1 by transcriptional regulation (indirect). PMID 15652157
43. SP1 increases the expression of SLC19A3 by transcriptional regulation (indirect). PMID 15217784
44. SP1 increases the expression of SLC2A1 by transcriptional regulation (indirect). PMID 9148896
45. SP1 increases the expression of SLC5A8 by transcriptional regulation. PMID 20082847
46. SP1 increases the expression of SLC9A3 by transcriptional regulation (indirect). PMID 16464174
47. SP1 increases the expression of SOD1 by transcriptional regulation (indirect). PMID 8921911
48. SP1 increases the expression of SOD2 by transcriptional regulation (indirect). PMID 10669635
49. SP1 increases the expression of TBXA2R by transcriptional regulation (indirect). PMID 19747485
50. SP1 increases the expression of TGFB1 by transcriptional regulation. PMID 23936544
51. SP1 increases the expression of THBD by transcriptional regulation (indirect). PMID 22406829
52. SP1 increases the expression of TINF2 by transcriptional regulation. PMID 21731707
53. SP1 increases the expression of TNC by transcriptional regulation. PMID 15001984
54. SP1 increases the expression of UGCG by transcriptional regulation (indirect). PMID 15342415
55. SP1 increases the expression of UGT1A4 by transcriptional regulation (indirect). PMID 19546240
56. SP1 represses the expression of HYAL1 by transcriptional regulation (indirect). PMID 18718911